Organism: Homo sapiens

Complexes listed under this subunit:
- [this subunit] x2 [PDB; PDB:3cu0, PDB:1fgg, PDB:1kws]

Subunit: B3GAT3